A pathway in Mus musculus.


Also drawn, without a connecting line: (Cd97 (Adgre5), Emr1 (Adgre1), EMR2); (Vipr1, Vipr2); (Pth2r, Pth1r); (Glp2r, Glp1r, Gcgr); (Crhr1, Crhr2); (Calcr, Calcrl); (Lphn1 (Adgrl1), Lphn2 (Adgrl2), Lphn3 (Adgrl3), Eltd1 (Adgrl4)); Adcyap1r1; SCTR; Gpr64 (Adgrg2); Gipr; Ghrhr

Members (22): Calcr, Calcrl, Crhr1, Crhr2, Gipr, Glp2r, Glp1r, Gcgr, Ghrhr, Pth2r, Pth1r, Adcyap1r1, Sctr, Vipr1, Vipr2, Adgre5, Adgre1, Adgrl1, Adgrl2, Adgrl3, Adgrl4, Adgrg2

This is the pathway: GPCRs, class B secretin-like
Mus musculus pathway, WikiPathways WP456
This pathway was inferred from Homo sapiens pathway WP334(r21381)] with a 91% conversion rate.
Classified as: G protein mediated signaling pathway

This pathway was created using the GPCRDB (Horn et al., 1998), http://www.cmbi.kun.nl/7tm/. The groupings are based on the GPCR phylogenetic tree available from the GPCRDB and the training sets used by Karchin et al. (Bioinformatics, 2002, pg. 147-159). The labels indicate children and grandchildren of the various classes of GPCRs as described by these references.

Diagram labels: Parathyroid hormone; Calcitonin; Latrophilin; PACAP; Corticotropin releasing factor; Secretin; Class B orphan/other; Vasoactive intestinal polypeptide; Gastric inhibitory peptide; Glucagon; Diuretic hormone EMR1; Growth hormone-releasing hormone